Regulon: Zur regulon
Species: Bifidobacterium adolescentis ATCC 15703
Database: RegPrecise 3
Biological process: Zinc homeostasis
Effector: Zinc ion, (Zn2+)
Regulator family: FUR
Regulator locus tag: BAD_0517
Regulog: Zur - Bifidobacteriaceae
Regulator type: Transcription factor
Regulation mode: repressor
Size: 4 genes in 3 operons
Method: comparative genomics reconstruction; positions are relative to the first gene's start codon

Regulated operons:
Operon czcD
  Site: TATTGAGAAGCGGTTTCAATA at -60 (score 5.9)
  czcD (BAD_1116): Cobalt-zinc-cadmium resistance protein CzcD
Operon znuA
  Site: TGTTGAGAATCATTCTCAGTT at -27 (score 6.1)
  znuA (BAD_0282): Zinc ABC transporter, periplasmic-binding protein ZnuA
Operon znuC-znuB
  Site: TATTGAGAATGATTGTCAACA at -65 (score 6.6)
  znuC (BAD_0671): Zinc ABC transporter, ATP-binding protein ZnuC
  znuB (BAD_0670): Zinc ABC transporter, inner membrane permease protein ZnuB
